MNXR151652: cytochrome-c peroxidase

Reaction: 2 Ferricytochrome c-553 (MNXM731969) + 2 H2O (WATER) = 2 Ferrocytochrome c-553 (MNXM731971) + H2O2 (MNXM732620)
Not balanced or not checked.
Compounds:
- Ferricytochrome c-553 (MNXM731969; biggM:ficytcc553)
- H2O (WATER; mnx:WATER), H2O, charge 0, SMILES [H]O[H]
- Ferrocytochrome c-553 (MNXM731971; biggM:focytcc553)
- H2O2 (MNXM732620; chebi:16240), H2O2, charge 0, SMILES [H]OO[H]
EC numbers: 1.11.1.5 (cytochrome-c peroxidase)

The same reaction in each source database:
- BiGG CCP: 2 H2O H2O + 2 Ferricytochrome c-553 = 2 H+ + Hydrogen peroxide + 2 Ferrocytochrome c-553
